Prdx6, peroxiredoxin 6 (Rattus norvegicus)

Lipid-related gene in the LIPID MAPS Proteome Database (LMP012837). Gene ID 94167. UniProt O35244.

Alternate names: peroxiredoxin-6; NSGPx; aiPLA2; 1-Cys PRX; 1-Cys peroxiredoxin; antioxidant protein 2; thiol-specific antioxidant protein; non-selenium glutathione peroxidase; acidic calcium-independent phospholipase A2;
Map Location: 13q22
EC Number: 1.11.1.15
Summary: catalyzes the catabolism of hydrogen peroxide and organic hydroperoxides [RGD, Feb 2006]
Catalytic Activity: 2 glutathione + H(2)O(2) = glutathione disulfide + 2 H(2)O.
Catalytic Activity: 2 R'-SH + ROOH = R'-S-S-R' + H(2)O + ROH.
Function: Involved in redox regulation of the cell. Can reduce H(2)O(2) and short chain organic, fatty acid, and phospholipid hydroperoxides. May play a role in the regulation of phospholipid turnover as well as in protection against oxidative injury.
Similarity: Belongs to the AhpC/TSA family. Rehydrin subfamily
Similarity: Contains 1 thioredoxin domain. {ECO:0000255 PROSITE- ProRule:PRU00691}.
Subcellular Location: Cytoplasm. Lysosome. Cytoplasmic vesicle . Note=Also found in lung secretory organelles.
Subunit: Homotetramer. Interacts with GSTP1; mediates PRDX6 glutathionylation and regeneration. May interact with HTR2A. Interacts with APEX1 and STH (By similarity). May interact with FAM168B (By similarity)
KEGG pathways: Metabolic pathways; Phenylalanine metabolism
Reactome pathways: Cellular responses to stress; Detoxification of Reactive Oxygen Species
GO function: glutathione peroxidase activity (IDA); peroxiredoxin activity (IEA); phospholipase A2 activity (IEA)
GO process: hydrogen peroxide catabolic process (IDA); phospholipid catabolic process (IEA)
GO component: cytoplasm (ISS); cytoplasmic vesicle (IEA); extracellular space (IEA); extracellular vesicular exosome (IEA); lysosome (IEA)
Domains: Alkyl hydroperoxide reductase subunit C/ Thiol specific antioxidant; Peroxiredoxin, AhpC-type; Peroxiredoxin, C-terminal; Thioredoxin-like fold